Organism: Homo sapiens

Regulation collected from pathway and interaction resources:
Signalling regulators without a cited paper, each inhibits [this gene product]: CALCA [Wang]
Signalling regulators without a cited paper, each activates [this gene product]: NMB [Wang]

Intercellular roles and location: ecm, extracellular, intracellular, ligand, secreted

Target: GRP
Identifier: P07492
Protein name: Gastrin-releasing peptide